21-dehydrocortisol
Rattus norvegicus, Comparative Toxicogenomics Database, MeSH C026547

Interactions in context:
- [AKR1B8 protein co-treated with NADP] affects the reduction of 21-dehydrocortisol (PMID 18845131)
